A human signalling or metabolic network element (an asterisk marks a variant)

Definition:
UL82 -| STING1

Steps:
1) UL82 inhibits STING1.

Perturbants:
  K22779 (UL82)  UL82; Cytomegalovirus tegument protein pp71

Genes:
  STING1; stimulator of interferon response cGAMP interactor 1 (GeneID 340061)

This network is HCMV UL82 to cGAS-STING signaling pathway.
KEGG network element N00396, Homo sapiens
Type: Pathogen

Network maps:
  CGAS-STING signaling (nt06520)
  Human cytomegalovirus (HCMV) (nt06167)

Pathways:
  Human cytomegalovirus infection (hsa05163)

Diseases:
  Cytomegalovirus infection (H00368)

References:
  Fu YZ et al. Human Cytomegalovirus Tegument Protein UL82 Inhibits STING-Mediated Signaling to Evade Antiviral Immunity. Cell Host Microbe 21:231-243 (2017) PMID:28132838
